Glycan: (Gal)2 (GlcNAc)4 (LFuc)1 (Man)3 (Neu5Ac)1 (Asn)1
KEGG glycan G11102

Properties
* Mass: 2060.9 (Asn)
* Composition: (Gal)2 (GlcNAc)4 (LFuc)1 (Man)3 (Neu5Ac)1 (Asn)1

Cross-references
* CCSD
* GlyTouCan: G07392QY
* JCGGDB: JCGG-STR028758
